Glycolysis in Pseudomonas fluorescens

Class: Carbohydrate degradation

Sub-pathway: D-glyceraldehyde 3-phosphate and glycerone phosphate from D-glucose
Step 2 of 4: Glucose-6-phosphate isomerase, gene pgi, UniProt Q848I4, EC 5.3.1.9
  alpha-D-glucose 6-phosphate = beta-D-fructose 6-phosphate [RHEA:11816]
  Location: Cytoplasm
  Evidence for the pathway: by sequence model
